A compound

## Properties
Formula: C5H10O2
Exact mass: 102.0681
Mol weight: 102.13

## Reactions
L-Leucine <=> this compound (R08411)
L-Histidine + this compound <=> Dolichotheline (R08412)

## Pathways
Biosynthesis of alkaloids derived from histidine and purine (map01065)
Biosynthesis of secondary metabolites (map01110)
Protein digestion and absorption (map04974)

## Classification
Lipids > FA  Fatty acyls > FA01 Fatty Acids and Conjugates > FA0102 Branched fatty acids

Name of this compound: 3-Methylbutanoic acid
KEGG compound C08262
Also called: Isovaleric acid; Isovalerate

## Cross-references
CAS: 503-74-2
PubChem: 10461
ChEBI: 28484
LIPIDMAPS: LMFA01020181
KNApSAcK: C00001189 C00033067
PDB-CCD: IVA[PDBj]
J-GLOBAL: J2.605K
